Reaction: 2,6-Dichloroindophenol + 22,23-Bisnor-5alpha-cholanic acid-3-one <-> Reduced 2,6-dichlorophenolindophenol + 22,23-Bisnor-5alpha-1-cholenic acid-3-one (SABIO-RK)

Rhodococcus erythropolis: 3-oxosteroid 1-dehydrogenase (EC 1.3.99.4), kstD2 (Q8RLT5). Source: 3-Keto-5alpha-steroid Delta(1)-dehydrogenase from Rhodococcus erythropolis SQ1 and its orthologue in Mycobacterium tuberculosis H37Rv are highly specific enzymes that function in cholesterol catabolism (PMID 18031290).
  2,6-Dichloroindophenol + 22,23-Bisnor-5alpha-cholanic acid-3-one => Reduced 2,6-dichlorophenolindophenol + 22,23-Bisnor-5alpha-1-cholenic acid-3-one; cofactor FAD; rate law Michaelis-Menten; recombinant; pH 7.4, 30 °C; concentration(2,6-Dichloroindophenol) 8e-05 M, Km(22,23-Bisnor-5alpha-cholanic acid-3-one) 2.6e-05 ± 4e-06 M
Rhodococcus erythropolis: 3-oxosteroid 1-dehydrogenase (EC 1.3.99.4), kstD1 (Q9RA02). Source: 3-Keto-5alpha-steroid Delta(1)-dehydrogenase from Rhodococcus erythropolis SQ1 and its orthologue in Mycobacterium tuberculosis H37Rv are highly specific enzymes that function in cholesterol catabolism (PMID 18031290).
  22,23-Bisnor-5alpha-cholanic acid-3-one + 2,6-Dichloroindophenol => Reduced 2,6-dichlorophenolindophenol + 22,23-Bisnor-5alpha-1-cholenic acid-3-one; cofactor FAD; rate law Michaelis-Menten; recombinant; pH 7.4, 30 °C; Km(22,23-Bisnor-5alpha-cholanic acid-3-one) 7.4e-05 ± 4e-06 M, concentration(2,6-Dichloroindophenol) 8e-05 M